Caption: This figure illustrates the pre-catalytic (substrate binding) and post-catalytic (product binding) states of HpPPAT. Ppant (red), ATP (green), and dPCoA (red/green) are derived from separate HpPPAT (black) crystal structures, representing distinct reaction stages. (a) The pre-catalytic state is represented by the HpPPAT:Ppant and HpPPAT:ATP complexes, which show substrate binding before catalysis. Lys42, Thr10, and Arg88 stabilize Ppant’s 4′-phosphate, positioning it for phosphotransfer. His18 interacts with ATP’s α-phosphate, and probably provides stability to the later transition state. The purple dashed arrow represents the expected nucleophilic attack pathway, adapted from E. coli PPAT [12], rather than a direct structural observation. (b) The post-catalytic state is displayed by the HpPPAT P8A mutant:dPCoA complex, which captures the enzyme–product conformation. Active-site residues (Thr10, Lys42, and Arg88) remain engaged with dPCoA, while residues previously stabilizing ATP (Arg88 and Arg91) continue interacting with dPCoA, which may reflect altered substrate interaction patterns during product retention. Mg²+ (cyan), absent in our HpPPAT:ATP structure, has been incorporated based on its established role in ATP co-ordination, interacting with ATP’s α-, β-, and γ-phosphate oxygens (cyan dashed lines) and it is proposed to give stability to the later transition state. Hydrogen-bonding interactions are labeled, with interatomic distances (Å) indicated. The multiple representations of Arg88, Lys42, and Thr10 reflect their distinct roles in different catalytic phases rather than suggesting an alternative reaction mechanism. For clarity, only residues experimentally validated through mutagenesis are shown in Figure 8. Other residues, including Leu74, Tyr7, Phe11, Gly89, Asn124, and Ile127, also form hydrogen bonds with substrates or products (as shown in Figures 3 and 4), but their functional significance was not tested in this study
Paper: Structural insights into substrate binding, residue contributions, and catalytic mechanism of phosphopantetheine adenylyltransferase from Helicobacter pylori
. I-Ting Ko, et al. Biosci Rep. 2025 Aug;45(8). PMC12784347, F8
Pathway figure: Structural transitions and catalytic co-ordination in HpPPAT
